Phosphates
Didelphidae, Comparative Toxicogenomics Database, MeSH D010710

Interactions in context:
- 2-(2-amino-3-methoxyphenyl)-4H-1-benzopyran-4-one inhibits the reaction [FGF23 protein results in decreased uptake of Phosphates] (PMID 12032146)
- Heparin promotes the reaction [FGF23 protein results in decreased uptake of Phosphates] (PMID 12032146)
- SB 203580 inhibits the reaction [FGF23 protein results in decreased uptake of Phosphates] (PMID 12032146)
- SU 5402 inhibits the reaction [FGF23 protein results in decreased uptake of Phosphates] (PMID 12032146)
